7-cyano-7-deazaguanine biosynthesis in Pseudomonas fluorescens (strain Pf0-1)

Class: Purine metabolism

Member: 7-cyano-7-deazaguanine synthase, gene queC (Pfl01_4398), UniProt Q3K7W9, EC 6.3.4.20
  7-carboxy-7-carbaguanine + NH4(+) + 2 ATP => 7-cyano-7-carbaguanine + 2 AMP + 2 diphosphate + 2 H(+) [RHEA:27982]
  7-carboxy-7-carbaguanine + ATP + H(+) => 7-carboxyadenylyl-7-carbaguanine + diphosphate [RHEA:85175]
  7-carboxyadenylyl-7-carbaguanine + NH4(+) => 7-amido-7-carbaguanine + AMP + 2 H(+) [RHEA:85179]
  7-amido-7-carbaguanine + ATP => 7-iminomethyladenylyl-7-carbaguanine + diphosphate [RHEA:85183]
  7-iminomethyladenylyl-7-carbaguanine => 7-cyano-7-carbaguanine + AMP + H(+) [RHEA:85187]
  Cofactors: Zn(2+)
  Function: Catalyzes the ATP-dependent conversion of 7-carboxy-7-deazaguanine (CDG) to 7-cyano-7-deazaguanine (preQ(0)).
  Evidence for the pathway: by sequence model
